Target: CRYGB
Organism: Homo sapiens
Identifier: P07316
Protein name: Gamma-crystallin B

Regulation collected from pathway and interaction resources:
- HSF1 (Heat shock factor protein 1) induces transcription of CRYGB [ExTRI, NTNU.Curated, TRRUST, DoRothEA confidence D; PMID 19250318]
- PGR (Progesterone receptor) induces transcription of CRYGB [ExTRI, NTNU.Curated; PMID 21941057]
- Transcription factors without a cited paper, each induces transcription of CRYGB: JUN [TFactS]

Intercellular roles and location: intracellular